A drug

Properties
- Formula: C37H67NO13. C18H36O2
- Exact mass: 1017.7328
- Mol weight: 1018.40

Efficacy
- Antibacterial, Protein biosynthesis inhibitor

Diseases
- Listeriosis
- Pertussis
- Diphtheria
- Amebiasis
- Syphilis
- Legionnaires' disease

Targets
- 50S ribosomal subunit

Pathways of the targets
- Ribosome (ko03010)

Metabolism
- Enzyme: CYP3A

Interactions
- CYP inhibition: CYP3A
- Transporter inhibition: ABCB1

Class
- Antibacterial
- DG01551  Macrolide antibiotic
- DG01874  14-membered ring macrolide antibiotic
- Metabolizing enzyme substrate
- DG01633  CYP3A/CYP3A4 substrate
- Metabolizing enzyme inhibitor
- DG02852  CYP3A/CYP3A4 inhibitor
- Transporter inhibitor
- DG01622  ABCB1 inhibitor

Name of this drug: Erythromycin stearate (JP19/USP)
KEGG drug D02184
Also called: Bristamycin (TN)

Classification
- Anatomical Therapeutic Chemical (ATC) classification > D DERMATOLOGICALS > D10 ANTI-ACNE PREPARATIONS > D10A ANTI-ACNE PREPARATIONS FOR TOPICAL USE > D10AF Antiinfectives for treatment of acne > D10AF02 Erythromycin
- Anatomical Therapeutic Chemical (ATC) classification > J ANTIINFECTIVES FOR SYSTEMIC USE > J01 ANTIBACTERIALS FOR SYSTEMIC USE > J01F MACROLIDES, LINCOSAMIDES AND STREPTOGRAMINS > J01FA Macrolides > J01FA01 Erythromycin
- Anatomical Therapeutic Chemical (ATC) classification > S SENSORY ORGANS > S01 OPHTHALMOLOGICALS > S01A ANTIINFECTIVES > S01AA Antibiotics > S01AA17 Erythromycin
- USP drug classification > Antibacterials > Macrolides > Erythromycin
- USP drug classification > Dermatological Agents > Topical Anti-infectives > Antibacterials, Dermatological > Erythromycin
- USP drug classification > Ophthalmic Agents > Ophthalmic Anti-Infectives > Antibacterials, Ophthalmic > Erythromycin
- Therapeutic category of drugs in Japan > 6  Agents against pathologic organisms and parasites > 61  Antibiotics > 614  Acting mainly on gram-positive bacteria and mycoplasma > 6141  Erythromycins
- Drug groups > Antibacterial > DG01551  Macrolide antibiotic > DG01874  14-membered ring macrolide antibiotic > DG00436  Erythromycin
- Drug groups > Metabolizing enzyme substrate > DG01633  CYP3A/CYP3A4 substrate > DG00436  Erythromycin
- Drug groups > Metabolizing enzyme inhibitor > DG02852  CYP3A/CYP3A4 inhibitor > DG00436  Erythromycin
- Drug groups > Transporter inhibitor > DG01622  ABCB1 inhibitor > DG00436  Erythromycin
- Antimicrobials > Antibacterials > Protein biosynthesis inhibitor > Macrolide
- Drugs listed in the Japanese Pharmacopoeia > Chemicals
- Drug metabolizing enzymes and transporters [br08309.html] > Drug metabolizing enzymes
- Drug metabolizing enzymes and transporters [br08309.html] > Drug transporters

Comment
- Therapeutic category: 6141
- ATC code: D10AF02 J01FA01 S01AA17
- Chemical structure group: DG00436
- Product (DG00436): D00140<JP/US> D01361<JP/US> D02009<JP/US> D02184<JP>

Cross-references
- CAS: 643-22-1
- PubChem: 7849244
- ChEBI: 34742
- LigandBox: D02184
- J-GLOBAL: J356.134H
